Pathway: agmatine biosynthesis
Organism: Aeromonas salmonicida (strain A449)

Class: Amine and polyamine biosynthesis

Sub-pathway: agmatine from L-arginine
Step 1 of 1: Biosynthetic arginine decarboxylase, gene speA (ASA_2740), UniProt A4SPD6, EC 4.1.1.19
  L-arginine + H(+) = agmatine + CO2 [RHEA:17641]
  Cofactors: Mg(2+), pyridoxal 5'-phosphate
  Function: Catalyzes the biosynthesis of agmatine from arginine.
  Evidence for the pathway: by sequence model
